A mathematical model

Compartments: external BTO:0000089; cytosol GO:0005829; membrane GO:0005886

Species
- D-galactose [external]: symbol e__gal; initial 3; fixed; CHEBI:28061
- D-galactose [cytosol]: symbol c__gal; initial 0.00012

Reactions
1. galactose transport [e__]: D-galactose [external] <=> D-galactose [cytosol]
   rate = GLUT2_Vmax / GLUT2_k_gal * (e__gal - c__gal / GLUT2_keq) / (1 + c__gal / GLUT2_k_gal + e__gal / GLUT2_k_gal)

Rules and equations
- cyto = Vol_c

Parameters
x_cell (cell diameter) = 2.5e-05 metre; Vol_e (external volume) = 1e-12 meter^3; A_m (membrane area) = 1 meter^2; Vol_c meter^3; GLUT2_Vmax = 1e-13 mole/s; GLUT2_k_gal = 1 mmole/liter; GLUT2_keq = 1

Initial assignments
- ext = Vol_e
- pm = A_m
- Vol_c = x_cell * x_cell * x_cell

This is annotation_example (SBML model, repository matthiaskoenig/sbmlutils).



Model with inline annotations Description Test model demonstrating inline annotations.
The content of this model has been carefully created in a manual research effort. This file has been created by Matthias König using sbmlutils. For questions contact [e-mail removed].
Copyright © 2021 Matthias König.
This work is licensed under a Creative Commons Attribution 4.0 International License.
Redistribution and use of any part of this model, with or without modification, are permitted provided that the following conditions are met:
Redistributions of this SBML file must retain the above copyright notice, this list of conditions and the following disclaimer.
Redistributions in a different form must reproduce the above copyright notice, this list of conditions and the following disclaimer in the documentation and/or other materials provided with the distribution.